Pathway figure: Investigation into the effects of antioxidant-rich extract of Tamarindus indica leaf on antioxidant enzyme activities, oxidative stress and gene expression profiles in HepG2 cells
Paper: Investigation into the effects of antioxidant-rich extract of Tamarindus indica leaf on antioxidant enzyme activities, oxidative stress and gene expression profiles in HepG2 cells. Nurhanani Razali, et al. PeerJ. 2015;3:e1292. PMC4636403, F5
Candidate Homo sapiens genes, from OCR of the figure and alias matching: CP, KNG1, FGG, SERPINE1, DHCR24, GSTM4, MX1, F12, PLG, SERPINF2, F3, F9, F5, VWF, F8, TFPI, F10, F2, A2M

Caption: (A) IPA graphical representation of the molecular relationships between the significantly regulated genes to the predicted canonical pathways in response to the leaf treatment in HepG2 cells. The network is displayed graphically as nodes (genes) and edges (the biological relationships between the nodes). Nodes in red indicate up-regulated genes while those in green represent down-regulated genes. Various shapes of the nodes represent functional class of the proteins. Edges are displayed with various labels that describe the nature of the relationship between the nodes. Name of genes with their corresponding abbreviations are as follows: ADH6, Alcohol dehydrogenase 6; ALDH6A1, Aldehyde dehydrogenase 6 family, member A1; ALDH9A1, Aldehyde dehydrogenase 9 family, member A1; ANXA3, Annexin A3; CYP24A1, Cytochrome P450, family 24, subfamily A, polypeptide 1; DHCR24, 24-dehydrocholesterol reductase; EPHX1, Epoxide hydrolase 1; FGA, Fibrinogen alpha chain; FGG, Fibrinogen gamma chain; GSTM4, Glutathione S-transferase mu 4; IFNGR1, Interferon gamma receptor 1; KNG1, Kininogen 1; LEAP2, Liver-expressed antimicrobial peptide; LSS, Lanosterol synthase; MVK, Mevalonate kinase; MX1, Myxovirus resistance 1; SERPINC1, Serpin peptidase inhibitor, clade C (antithrombin), member 1; SERPIND1, Serpin peptidase inhibitor, clade D (heparin cofactor), member 1, SERPINE1, Serpin peptidase inhibitor, clade E (Nexin, Plasminogen activator inhibitor, type 1), member 1; TM7SF2, Transmembrane 7 superfamily member 2. (B) IPA graphical representation showing the effect of significantly regulated genes, ALDH6A1, ALDH6 and GSTM4 in the detoxification process of 4-HNE and MDA. This figure demonstrates that the three genes are involved in the xenobiotic metabolism signaling pathway as on one of the top canonical pathway generated by IPA. The process is displayed graphically as nodes (genes) and edges (the biological relationships between the nodes). Nodes in red indicate up-regulated genes. Various shapes of the nodes represent functional class of the proteins. Edges are displayed with various labels that describe the nature of the relationship between the nodes. (C) IPA graphical representation of the molecular relationships between KNG1, SERPINE1, SERPINC1, SERPIND1 and Fibrinogen that are involved in “Coagulation System”, the top predicted canonical pathway in HepG2 cells affected by the methanol leaf extract of T. indica. The network is displayed graphically as nodes (genes) and edges (the biological relationships between the nodes). Nodes in red indicate up-regulated genes. Various shapes of the nodes represent functional class of the proteins. Edges are displayed with various labels that describe the nature of the relationship between the nodes. Name of genes/proteins with their corresponding abbreviations are as follows: A2M, Alpha-2-macroglobulin; BDK, Bradykinin; BDKR, Bradykinin receptor; F2, Coagulation factor II (thrombin); F2a, Coagulation factor IIa (thrombin); F2R, Coagulation factor II receptor; F3, Coagulation factor III (thromboplastin, tissue factor); F5a, Coagulation factor V (proaccelerin, labile factor); F7, Coagulation factor VII (serum prothrombin conversion accelerator); F7a, Coagulation factor VIIa (serum prothrombin conversion accelerator); F8, Coagulation factor VIII (procoagulant component); F8a, Coagulation factor VIIIa (procoagulant component); F9, Coagulation factor IX; F9a, Coagulation factor IXa; F10, Coagulation factor X; F10a, Coagulation factor Xa; F11, Coagulation factor XI; F11a, Coagulation factor XIa; F12, Coagulation factor XII (Hageman factor); F12a, Coagulation factor XIIa (Hageman factor); F13, Coagulation factor XIII; F13a, Coagulation factor XIIIa; KLKB1a, Kallikrein B plasma 1a; PLG, Plasminogen; SERPINA1, Serpin peptidase inhibitor, clade A, member 1; SERPINA5, Serpin peptidase inhibitor, clade A, member 5; SERPINF2, Serpin peptidase inhibitor, clade F, member 2; TFPI, Tissue factor pathway inhibitor; THBD, Thrombomodulin; TPA, Tissue plasminogen activator; UPA, Urokinase plasminogen activator; UPAR, Urokinase plasminogen activator receptor; vWF, von Willebrand factor.
